Molybdopterin biosynthesis in Methanococcus maripaludis (strain C7 / ATCC BAA-1331)

Class: Cofactor biosynthesis

Member: Probable GTP 3',8-cyclase, gene moaA (MmarC7_1590), UniProt A6VJM2, EC 4.1.99.22
  GTP + AH2 + S-adenosyl-L-methionine = (8S)-3',8-cyclo-7,8-dihydroguanosine 5'-triphosphate + 5'-deoxyadenosine + L-methionine + A + H(+) [RHEA:49576]
  Cofactors: [4Fe-4S] cluster
  Function: Catalyzes the cyclization of GTP to (8S)-3',8-cyclo-7,8-dihydroguanosine 5'-triphosphate.
  Evidence for the pathway: by sequence model
